Organism: Homo sapiens
Source: CORUM
Purification: anti bait coimmunoprecipitation
Reference: PMID 15454082

Subunits (5):
- BCL6 (BCL6 transcription repressor): B-cell lymphoma 6 protein
- CHD4 (chromodomain helicase DNA binding protein 4): Chromodomain-helicase-DNA-binding protein 4
- HDAC1 (histone deacetylase 1): Histone deacetylase 1
- MBD3 (methyl-CpG binding domain protein 3): Methyl-CpG-binding domain protein 3
- MTA3 (metastasis associated 1 family member 3): Metastasis-associated protein MTA3

Complex: Mi2/NuRD-BCL6-MTA3 complex
Functions: nucleus; DNA topological change; protein deacetylation; B cell differentiation; negative regulation of DNA-templated transcription; chromosome organization
